Curated lipid reactions of one Bacillus subtilis subsp. subtilis str. 168 enzyme (SwissLipids):

1. H2O2 + tetradecanoate => H2O + (3R)-hydroxytetradecanoate (RHEA:46025)
2. H2O2 + tetradecanoate => (2R)-hydroxytetradecanoate + H2O (RHEA:46029)
3. H2O2 + tetradecanoate => (2S)-hydroxytetradecanoate + H2O (RHEA:46033)

Name of this entry: cypC (Fatty-acid peroxygenase, O31440), Bacillus subtilis subsp. subtilis str. 168.